MNXR184627: acylglycerone-phosphate reductase

Reaction: a 1-long-chain acyl-glycerone 3-phosphate + NADPH = NADP(+) + 1-(long-chain acyl)-sn-glycerol 3-phosphate
Not balanced or not checked.
Compounds:
- a 1-long-chain acyl-glycerone 3-phosphate (MNXM164687; metacycM:CPD-415), C16H28O7P*, charge -2, SMILES [*]CCCCCCCCCCCCC(=O)OCC(=O)COP(=O)([O-])[O-]
- NADPH (MNXM738702; chebi:57783), C21H26N7O17P3, charge -4, SMILES NC(=O)C1=CN([C@@H]2O[C@H](COP(=O)([O-])OP(=O)([O-])OC[C@H]3O[C@@H](N4C=NC5=C4N=CN=C5N)[C@H](OP(=O)([O-])[O-])[C@@H]3O)[C@@H](O)[C@H]2O)C=CC1
- NADP(+) (MNXM5; chebi:58349), C21H25N7O17P3, charge -3, SMILES NC(=O)C1=CC=C[N+]([C@@H]2O[C@H](COP(=O)([O-])OP(=O)([O-])OC[C@H]3O[C@@H](N4C=NC5=C4N=CN=C5N)[C@H](OP(=O)([O-])[O-])[C@@H]3O)[C@@H](O)[C@H]2O)=C1
- 1-(long-chain acyl)-sn-glycerol 3-phosphate (MNXM743909; metacycM:LC-ACYL-SN-GLYCEROL-3P), C16H30O7P*, charge -2, SMILES [*]CCCCCCCCCCCCC(=O)OC[C@@H](O)COP(=O)([O-])[O-]
EC numbers: 1.1.1.101 (acylglycerone-phosphate reductase)

The same reaction in each source database:
- MetaCyc RXN3O-1070: 1-(long-chain acyl)-sn-glycerol 3-phosphate + NADP+ <=> a 1-long-chain acyl-glycerone 3-phosphate + NADPH + H+
- ModelSEED rxn42468: NADP + LC-ACYL-SN-GLYCEROL-3P = NADPH + H+ + CPD-415
